Caption: Schematic diagram of RyR2 dysfunction in metabolic syndrome. Cardiac RyR2 dysfunction seen in metabolic syndrome (MetS) could be related to the cAMP/PKA-dependent pathway under constant hyper adrenergic stimulation. Increased Ser2809 phosphorylation of cardiac RyR2 in MetS is possibly mediated by PKA activation. Increase in circulating catecholamine stimulates G-protein-coupled β-ARs thereby activating intracellular cyclic adenosine monophosphate (cAMP) and PKA. JTV-519 (K201) increases binding affinity of FKBP12.6 to RyR2, which stabilizes the closes state of RyR2 channels and prevents Ca++ leak which protects from ventricular arrhythmias, contractile dysfunction and reduce Ca++ overload.Abbreviations: SR, sarcoplasmic reticulum; β1–AR, adrenoreceptor; β2–AR, adrenoreceptor; Gsα, stimulatory protein G alpha; Giα, Inhibitory protein alpha; AC, adenyle cyclase; PDE4, phosphodiesterase 4; cAMP, cyclic adenosine monophosphate; PKA, protein kinase A; mKAP, a kinase anchoring protein; CaMKII, calcium/calmodulin dependent kinase II; Ser 2808, Serin2808; Ser 2814, Serine2814.
Paper: Cardiac ryanodine receptor in metabolic syndrome: is JTV519 (K201) future therapy?. U Deniz Dincer. Diabetes Metab Syndr Obes. 2012;5:89-99. PMC3340112, F1
Pathway figure: RyR2 dysfunction in metabolic syndrome
